MNXR150321: (2E,6E)-farnesyl-diphosphate diphosphate-lyase (adding water;acetone-geosmin-forming)

Reaction: diphosphate + acetone + (-)-geosmin = (2E,6E)-farnesyl diphosphate + 2 H2O
Mass and charge balanced.
Compounds:
- diphosphate (MNXM11; chebi:33019), HO7P2, charge -3, SMILES [H]OP(=O)([O-])OP(=O)([O-])[O-]
- acetone (MNXM398; chebi:15347), C3H6O, charge 0, SMILES CC(C)=O
- (-)-geosmin (MNXM732943; chebi:46702), C12H22O, charge 0, SMILES C[C@H]1CCC[C@@]2(C)CCCC[C@]12O
- (2E,6E)-farnesyl diphosphate (MNXM1363833; chebi:175763), C15H25O7P2, charge -3, SMILES CC(C)=CCC/C(C)=C/CC/C(C)=C/COP(=O)([O-])OP(=O)([O-])[O-]
- H2O (WATER; mnx:WATER), H2O, charge 0, SMILES [H]O[H]
EC numbers: 4.1.99.16 (geosmin synthase); 4.2.3.-; 4.2.3.22 (germacradienol synthase)

The same reaction in each source database:
- KEGG R08543 ((2E,6E)-farnesyl-diphosphate diphosphate-lyase (adding water;acetone-geosmin-forming)): trans,trans-Farnesyl diphosphate + 2 H2O <=> Geosmin + Diphosphate + Acetone
- ModelSEED rxn14255 ((2E,6E)-Farnesyl-diphosphate diphosphate-lyase (adding water;acetone-geosmin-forming); (2E,6E)-Farnesyl-diphosphate diphosphate-lyase (addingwater; (2E,6E)-farnesyl-diphosphate diphosphate-lyase (adding water;acetone-geosmin-forming); R08543; acetone-geosmin-forming)): 2 H2O + Farnesyldiphosphate = PPi + H+ + Acetone + Geosmin
